UDP-N-acetyl-D-manosamine (2NAc3NAc) acid (cpd17095) in ModelSEED biochemistry

formula C19H29N4O18P2, charge 0

Formed in:
- Acetyl-ACP + UDP-N-acetyl-D-mannosamine (2NAc3N) acid <=> ACP + UDP-N-acetyl-D-manosamine (2NAc3NAc) acid (rxn13913)
Consumed in:
- UDP-N-acetyl-D-manosamine (2NAc3NAc) acid + Man(2NAc3NAc)A-(beta1,3)-Fuc2NAc-PP-Undecaprenyl <=> UMP + Man(2NAc3N)(3,-CH3C=NH)A-(beta1,4)-Man(2NAc3NAc)A-(beta1,3)-Fuc2NAc-PP-Undecaprenyl (rxn13923)